Thymoquinone, a Novel Multi-Strike Inhibitor of Pro-Tumorigenic Breast Cancer (BC) Markers: CALR, NLRP3 Pathway and sPD-L1 in PBMCs of HR+ and TNBC Patients
Thymoquinone, a Novel Multi-Strike Inhibitor of Pro-Tumorigenic Breast Cancer (BC) Markers: CALR, NLRP3 Pathway and sPD-L1 in PBMCs of HR+ and TNBC Patients. Sawsan Elgohary, et al. Int J Mol Sci. 2023 Sep;24(18):14254. PMC10531892, F8

Summary of TQ’s significant inhibitory concentrations for distinct durations on CALR, inflammasome pathway, and sPD-L1 in HR+ and TNBC. (A) TQ’s significant inhibitory concentrations on expression of CALR, NLRP3 complex components and IL-1β in PBMCs/TAMs of HR+ and TNBC after 24, 48, and 72 h of treatment. (B) The significant inhibitory concentrations of TQ after 24, 48, and 72 h of treatment on IL-1β and sPD-L1 secretion from TAMs/PBMCs of HR+ and TNBC, respectively. The expression and protein levels were compared to those of the DMSO control. All experiments were performed in triplicate. TQ: thymoquinone; CALR: calreticulin; NLRP3: NOD-like receptor (NLR) family pyrin domain-containing protein 3 (NLRP3); PYCARD: PYD and CARD domain containing; PBMCs: peripheral blood mononuclear cells; TAMs: tumor-associated macrophages; HR+: hormone receptor-positive; TNBC: triple-negative breast cancer; BC: breast cancer; DMSO: dimethyl sulfoxide; IL-1β: interleukin-1 beta; sPD-L1: soluble programmed death ligand 1.

Automatic matches of the figure's words to Homo sapiens gene names (unchecked): CALR, NLRP3, PYCARD, IL1B, SPDL1
